An enzyme

Reaction:
  Endohydrolysis of (1->4)-beta-linkages in the backbone of lambda-carrageenan, resulting in the tetrasaccharide alpha-D-Galp2,6S2-(1->3)-beta-D-Galp2S-(1->4)-alpha-D-Galp2,6S2-(1->3)-D-Galp2S

The enzyme described above: lambda-carrageenase
EC 3.2.1.162
Class: Hydrolases > Glycosylases > Glycosidases, i.e. enzymes that hydrolyse O- and S-glycosyl compounds
Systematic name: endo-(1->4)-beta-carrageenose 2,6,2'-trisulfate-hydrolase
Also called: endo-beta-1,4-carrageenose 2,6,2'-trisulfate-hydrolase

Comment:
  The enzyme from Pseudoalteromonas sp. is specific for lambda-carrageenan. iota-Carrageenan (see EC 3.2.1.157, iota-carrageenase), kappa-carrageenan (see EC 3.2.1.83, kappa-carrageenase), agarose and porphyran are not substrates.

Orthologs:
  lambda-carrageenase (cglA, K20853)

History:
  EC 3.2.1.162 created 2007

References:
  Ohta Y and Hatada Y. A novel enzyme, lambda-carrageenase, isolated from a deep-sea bacterium. J Biochem 140:475-81 (2006) PMID:16926183
